Organism: Homo sapiens
Source: UniProt keyword, keyword

Members (3):
EIF5A, EIF5A2, EIF5AL1

Category: Hypusine